RPN2
Organism: Homo sapiens

Complexes listed under this subunit:
1. HT_SC_Cluster239: RPN2, DDOST [Compleat]
2. RPN1, RPN2, DDOST, STT3A, DAD1, TUSC3, STT3B [KEGG-MEDICUS]
3. RPN1, RPN2, OST4, DDOST, STT3A, TMEM258, DAD1, OSTC [PDB; PDB:8pn9, PDB:6s7o]
4. OST-A complex: A0A024RAD5, RPN1, RPN2, OST4, STT3A, TMEM258, DAD1, OSTC [SIGNOR]
5. OST-B complex: RPN1, RPN2, OST4, DDOST, TMEM258, DAD1, MLEC, STT3B, MAGT1 [PDB, SIGNOR; PDB:6s7t]
6. Oligosaccharyltransferase OSTC-II: RPN1, RPN2, STT3A, DAD1, KRTCAP2, OSTC [Compleat; PMID 15835887]
7. Oligosaccharyltransferase OSTC-III: RPN1, RPN2, STT3A, DAD1, KRTCAP2, OSTC, SSR3 [Compleat; PMID 15835887]
8. RPN1, RPN2, OST4, DDOST, SSR1, SSR2, STT3A, SSR4, SEC61G, SEC61B, TMEM258, SEC61A1, DAD1, OSTC, SSR3 [PDB; PDB:8b6l]
9. Oligosaccharyltransferase complex (Stt3A variant): RPN1, RPN2, DDOST, STT3A, DAD1, MAGT1 [CORUM, Compleat; PMID 12887896]
10. oligosaccharyl transferase complex: RPN1, RPN2, DDOST, STT3A, TMEM258, DAD1, TUSC3, STT3B, MAGT1 [Compleat; PMID 9435788]
11. oligosaccharyltransferase complex: RPN1, RPN2, DDOST, STT3A, DAD1, TUSC3, KRTCAP2, STT3B, MAGT1, OSTC [Compleat; PMID 15835887]
12. Oligosaccharyltransferase complex (Stt3B variant): RPN1, RPN2, DDOST, DAD1, TUSC3, STT3B, MAGT1 [CORUM, Compleat; PMID 12887896]
13. Oligosaccharyltransferase complex A: RPN1, RPN2, OST4, DDOST, STT3A, TMEM258, DAD1, KRTCAP2, OSTC [ComplexPortal; PMID 32316603, 31831667, 27085638, 14755292; PDB:6S7O]
14. Oligosaccharyltransferase complex B, MAGT1 variant: RPN1, RPN2, OST4, DDOST, TMEM258, DAD1, STT3B, MAGT1 [ComplexPortal; PMID 32316603, 31831667, 27085638, 14755292; PDB:6S7T]
15. Oligosaccharyltransferase complex B, TUCS3 variant: RPN1, RPN2, OST4, DDOST, TMEM258, DAD1, TUSC3, STT3B [ComplexPortal; PMID 32316603, 31831667, 27085638, 14755292; PDB:6S7T]